Left side:
- L-methionyl-tRNA(Met): GENERIC:9698; reactive part 3'-(L-methionyl)adenylyl group (CHEBI:78530)
- acetyl-CoA [acetyl-CoA(4−)]: CHEBI:57288; formula C23H34N7O17P3S, charge -4; SMILES CC(=O)SCCNC(=O)CCNC(=O)[C@H](O)C(C)(C)COP(=O)([O-])OP(=O)([O-])OC[C@H]1O[C@@H](n2cnc3c(N)ncnc32)[C@H](O)[C@@H]1OP(=O)([O-])[O-]
Right side:
- N-acetyl-L-methionyl-tRNA(Met): GENERIC:19782; reactive part 3'-(N-acetyl-L-methionyl)adenylyl residue (CHEBI:232039)
- CoA [coenzyme A(4−)]: CHEBI:57287; formula C21H32N7O16P3S, charge -4; SMILES CC(C)(COP(=O)([O-])OP(=O)([O-])OC[C@H]1O[C@@H](n2cnc3c(N)ncnc32)[C@H](O)[C@@H]1OP(=O)([O-])[O-])[C@@H](O)C(=O)NCCC(=O)NCCS
- H(+) [hydron]: CHEBI:15378; formula H, charge 1; SMILES [H+]
Reaction SMILES (left to right): *P(=O)([O-])OC[C@H]1O[C@@H](N2C=NC3=C2N=CN=C3N)[C@H](O)[C@@H]1OC(=O)[C@@H]([NH3+])CCSC.CC(=O)SCCNC(=O)CCNC(=O)[C@H](O)C(C)(C)COP(=O)([O-])OP(=O)([O-])OC[C@H]1O[C@@H](N2C=NC3=C2N=CN=C3N)[C@H](O)[C@@H]1OP(=O)([O-])[O-]>>*P(=O)([O-])OC[C@H]1O[C@@H](N2C=NC3=C2N=CN=C3N)[C@H](O)[C@@H]1OC(=O)[C@H](CCSC)NC(C)=O.CC(C)(COP(=O)([O-])OP(=O)([O-])OC[C@H]1O[C@@H](N2C=NC3=C2N=CN=C3N)[C@H](O)[C@@H]1OP(=O)([O-])[O-])[C@@H](O)C(=O)NCCC(=O)NCCS.[H+]
Status: approved, chemically balanced.

Literature: PMID:32501503

These participants make up RHEA:81991: L-methionyl-tRNA(Met) + acetyl-CoA = N-acetyl-L-methionyl-tRNA(Met) + CoA + H(+)
Specific form of: L-alpha-aminoacyl-tRNA + acetyl-CoA = N-acetyl-L-alpha-aminoacyl-tRNA + CoA + H(+) (RHEA:82059)
